Increase, Reactive oxygen species leads to Increased activation, Nuclear factor kappa B (NF-kB)
Key event relationship 2320, AOP-Wiki
Upstream event: Increase, Reactive oxygen species
Downstream event: Increased activation, Nuclear factor kappa B (NF-kB)

Part of:
- Binding to ACE2 leading to lung fibrosis (AOP 319)
- Angiotensin II type 1 receptor (AT1R) agonism leading to lung fibrosis (AOP 382)